Caprolactam degradation pathway (EAWAG Biocatalysis/Biodegradation Database)

Caprolactam is most often synthesized from the benzene component of the BTEX production stream in petroleum processing. It is a precursor in the synthesis of Nylon-6 and as such, among the most highly used chemical intermediates in manufacturing worldwide. More than 9.5 billion pounds of Caprolactam is produced each year with a market value exceeding 4.5 billion dollars.
The manufacture and use of Caprolactam in such large quantities makes environmental contamination inevitable. This is of concern, because it is known to have some toxic affects. Prolonged, heavy exposure in humans can lead to dermatitis, fever and seizures. In several tests, Caprolactam had a mutagenic affect, introducing DNA damage and chromosomal aberrations.
In some studies it has been observed that strains of Pseudomonas sp. capable of degrading Caprolactam could be isolated from enriched sources. In 36.8% of these strains the degradative capability was linked to plasmids contained therein (Esikova et al., 1990). In recent reports, strains of Pseudomonas aeruginosa capable of utilizing Caprolactam as the sole source of carbon and nitrogen were readily isolated following enrichment of pond water, or activated sludge (Steffensen and Alexander, 1995; Kulkarni and Kanekar, 1998). Furthermore, there are numerous reports showing the removal of Caprolactam with normal waste water treatment. Thus the ability to utilize Caprolactam seems to be widespread.
Organisms known to start this pathway: Pseudomonas aeruginosa; Pseudomonas sp. (pBS1001).

Reactions in order from the starting compound:
1. epsilon-Caprolactam (O=C1CCCCCN1) + H2O => 6-Aminohexanoate (NCCCCCC([O-])=O) + H+; catalysed by epsilon-caprolactam lactamase (EC 3.5.2.-); reference: Shama, G., & Wase, D. A. J. (1981). International Biodeterioration Bulletin, 17, 1-9.
2. 6-Aminohexanoate (NCCCCCC([O-])=O) + alpha-Ketoglutarate => 6-Oxohexanoate ([O-]C(=O)CCCCC=O) + Glutamate; catalysed by 6-aminohexanoate transaminase (EC 2.6.1.-); rule bt0063: primary Amine to Aldehyde or Ketone; reference: Shama, G., & Wase, D. A. J. (1981). International Biodeterioration Bulletin, 17, 1-9.

Text map:
        epsilon-Caprolactam
       Pseudomonas aeruginosa
           Pseudomonas sp.
     plasmid pBS1001 and others
                 |
                 |
                 | epsilon-caprolactam
                 | lactamase
                 |
                 |
                 v
         6-Aminohexanoate
                 |
                 |
                 | 6-aminohexanoate
                 | transaminase
                 |
                 |
                 v
          6-Oxohexanoate
                 |
                 |
                 |
                 |
                 |
                 |
                 v
               to the
         Cyclohexane Pathway